A compound

Properties:
  Formula: C15H10O5
  Exact mass: 270.0528
  Mol weight: 270.24

Classification:
  Lipids > PK  Polyketides > PK13 Aromatic polyketides > PK1304 Anthracenes and phenanthrenes

Name of this compound: Islandicin
KEGG compound C16796
Also called: Funiculosin

Cross-references:
  CAS: 476-56-2
  PubChem: 96023320
  ChEBI: 80733
  J-GLOBAL: J12.545H
